Tricarboxylic acid cycle in Mycolicibacterium vanbaalenii (strain DSM 7251 / JCM 13017 / BCRC 16820 / KCTC 9966 / NRRL B-24157 / PYR-1) (Mycobacterium vanbaalenii)

Class: Carbohydrate metabolism

Sub-pathway: oxaloacetate from (S)-malate (quinone route)
Step 1 of 1: Probable malate:quinone oxidoreductase, gene mqo (Mvan_2300), UniProt A1T7G4, EC 1.1.5.4
  (S)-malate + a quinone = a quinol + oxaloacetate [RHEA:46012]
  Cofactors: FAD
  Evidence for the pathway: by sequence model

Sub-pathway: succinate from 2-oxoglutarate (transferase route)
Step 1 of 2: Multifunctional 2-oxoglutarate metabolism enzyme, gene kgd (Mvan_4477), UniProt A1TDK2, EC 2.2.1.5, 4.1.1.71, 1.2.4.2, 2.3.1.61
  glyoxylate + 2-oxoglutarate + H(+) = 2-hydroxy-3-oxoadipate + CO2 [RHEA:14341]
  2-oxoglutarate + H(+) = succinate semialdehyde + CO2 [RHEA:10524]
  N(6)-[(R)-lipoyl]-L-lysyl-[protein] + 2-oxoglutarate + H(+) = N(6)-[(R)-S(8)-succinyldihydrolipoyl]-L-lysyl-[protein] + CO2 [RHEA:12188]
  N(6)-[(R)-dihydrolipoyl]-L-lysyl-[protein] + succinyl-CoA = N(6)-[(R)-S(8)-succinyldihydrolipoyl]-L-lysyl-[protein] + CoA [RHEA:15213]
  Cofactors: Mg(2+), thiamine diphosphate
  Regulation: Alpha-ketoglutarate dehydrogenase and decarboxylase activities are inhibited by unphosphorylated GarA, and allosterically activated by acetyl-CoA, the main substrate of the TCA cycle.
  Function: Shows three enzymatic activities that share a first common step, the attack of thiamine-PP on 2-oxoglutarate (alpha-ketoglutarate, KG), leading to the formation of an enamine-thiamine-PP intermediate upon decarboxylation. Thus, displays KGD activity, catalyzing the decarboxylation from five-carbon 2-oxoglutarate to four-carbon succinate semialdehyde (SSA). Also catalyzes C-C bond formation between the activated aldehyde formed after decarboxylation of alpha-ketoglutarate and the carbonyl of glyoxylate (GLX), to yield 2-hydroxy-3-oxoadipate (HOA), which spontaneously decarboxylates to form 5-hydroxylevulinate (HLA). And is also a component of the 2-oxoglutarate dehydrogenase (ODH) complex, that catalyzes the overall conversion of 2-oxoglutarate to succinyl-CoA and CO(2). The KG decarboxylase and KG dehydrogenase reactions provide two alternative, tightly regulated, pathways connecting the oxidative and reductive branches of the TCA cycle (By similarity).

Sub-pathway: succinyl-CoA from 2-oxoglutarate (dehydrogenase route)
Step 1 of 1: Multifunctional 2-oxoglutarate metabolism enzyme, gene kgd (Mvan_4477), UniProt A1TDK2, EC 2.2.1.5, 4.1.1.71, 1.2.4.2, 2.3.1.61
  glyoxylate + 2-oxoglutarate + H(+) = 2-hydroxy-3-oxoadipate + CO2 [RHEA:14341]
  2-oxoglutarate + H(+) = succinate semialdehyde + CO2 [RHEA:10524]
  N(6)-[(R)-lipoyl]-L-lysyl-[protein] + 2-oxoglutarate + H(+) = N(6)-[(R)-S(8)-succinyldihydrolipoyl]-L-lysyl-[protein] + CO2 [RHEA:12188]
  N(6)-[(R)-dihydrolipoyl]-L-lysyl-[protein] + succinyl-CoA = N(6)-[(R)-S(8)-succinyldihydrolipoyl]-L-lysyl-[protein] + CoA [RHEA:15213]
  Cofactors: Mg(2+), thiamine diphosphate
  Regulation: Alpha-ketoglutarate dehydrogenase and decarboxylase activities are inhibited by unphosphorylated GarA, and allosterically activated by acetyl-CoA, the main substrate of the TCA cycle.
  Function: Shows three enzymatic activities that share a first common step, the attack of thiamine-PP on 2-oxoglutarate (alpha-ketoglutarate, KG), leading to the formation of an enamine-thiamine-PP intermediate upon decarboxylation. Thus, displays KGD activity, catalyzing the decarboxylation from five-carbon 2-oxoglutarate to four-carbon succinate semialdehyde (SSA). Also catalyzes C-C bond formation between the activated aldehyde formed after decarboxylation of alpha-ketoglutarate and the carbonyl of glyoxylate (GLX), to yield 2-hydroxy-3-oxoadipate (HOA), which spontaneously decarboxylates to form 5-hydroxylevulinate (HLA). And is also a component of the 2-oxoglutarate dehydrogenase (ODH) complex, that catalyzes the overall conversion of 2-oxoglutarate to succinyl-CoA and CO(2). The KG decarboxylase and KG dehydrogenase reactions provide two alternative, tightly regulated, pathways connecting the oxidative and reductive branches of the TCA cycle (By similarity).

Sub-pathway: succinate from succinyl-CoA (ligase route)
Step 1 of 1: Succinate--CoA ligase [ADP-forming] subunit beta, gene sucC (Mvan_4870), UniProt A1TEP3, EC 6.2.1.5
  succinyl-CoA + ADP + phosphate => succinate + ATP + CoA [RHEA:17661]
  succinyl-CoA + GDP + phosphate => GTP + succinate + CoA [RHEA:22120]
  Cofactors: Mg(2+)
  Function: Succinyl-CoA synthetase functions in the citric acid cycle (TCA), coupling the hydrolysis of succinyl-CoA to the synthesis of either ATP or GTP and thus represents the only step of substrate-level phosphorylation in the TCA. The beta subunit provides nucleotide specificity of the enzyme and binds the substrate succinate, while the binding sites for coenzyme A and phosphate are found in the alpha subunit.
  Evidence for the pathway: by sequence model
